# Lymphocryptovirus latent membrane protein 1
KEGG ortholog K19459
Symbol: LMP1

[Pathways]
  Epstein-Barr virus infection (map05169)
  Viral carcinogenesis (map05203)

[Networks]
  Epstein-Barr virus (EBV) (nt06165)
  TNF signaling (nt06516)
  TLR signaling (nt06517)
  JAK-STAT signaling (nt06518)
  EBV EBNALP RBP-Jk-mediated transcription (N00224)
  EBV EBNA2 to RBP-Jk-mediated transcription (N00225)
  EBV EBNA3A/3B/3C to RBP-Jk-mediated transcription (N00226)
  EBV LMP1 to NFKB signaling pathway (N00265)
  EBV LMP1 to IFN signaling pathway (N00472)
  EBV LMP1 to PI3K signaling pathway (N00485)
  EBV LMP1 to Jak-STAT signaling pathway (N00486)

[Functional classification]
  KEGG Orthology (KO) > Brite Hierarchies > Viral protein families > Viral proteins
  Viral proteins > dsDNA viruses > Epstein-Barr virus (Human herpesvirus 4)

[References]
  Fennewald S et al. Nucleotide sequence of an mRNA transcribed in latent growth-transforming virus infection indicates that it may encode a membrane protein. J Virol 51:411-9 (1984) PMID:6086953
  Song YJ et al. IRF7 activation by Epstein-Barr virus latent membrane protein 1 requires localization at activation sites and TRAF6, but not TRAF2 or TRAF3. Proc Natl Acad Sci U S A 105:18448-53 (2008) doi:10.1073/pnas.0809933105
